Macrophage exposure to Magnéli phases activates gene expression profiles associated with apoptosis and mitochondria dysfunction
Pulmonary Exposure to Magnéli Phase Titanium Suboxides Results in Significant Macrophage Abnormalities and Decreased Lung Function. Dylan K. McDaniel, et al. Front Immunol. 2019;10:2714. PMC6892980, Figure 2

Macrophage exposure to Magnéli phases activates gene expression profiles associated with apoptosis and mitochondria dysfunction. (A) Gene expression was evaluated using real time PCR based Superarrays (Qiagen). For each gene target on the array, fold change was calculated based on ΔΔCt values. Genes found to be ±2-fold change in expression from untreated specimens were defined as significant. The resultant data was evaluated using Ingenuity Pathway Analysis (IPA) to define pathways and global correlations between gene expression profiles and biological functions. Cell death signaling, specifically apoptosis, was the top pathway up-regulated in the macrophages following Magnéli phase exposure. IPA further identified gene expression profiles consistent with mitochondria dysfunction as a potential factor associated with the increased apoptosis signaling. (B) Pathways associated with inflammation and specifically inflammation associated cell death (i.e., pyroptosis and necroptosis) were significantly down-regulated at the level of gene transcription. Either fold change in gene expression or z-score values are displayed for each node as appropriate.

Candidate Homo sapiens genes, from OCR of the figure and alias matching: MCL1, BAX, APAF1, ATG5, BCL2, TNFRSF1A, BCL2L1, TNF, CYLD
